Arginine
Gallus gallus, Comparative Toxicogenomics Database, MeSH D001120

Effects on cell and tissue processes:
- [[Sodium Selenite results in increased abundance of Selenium] which affects amino acid metabolic process] which results in increased abundance of Arginine, in Ovum (PMID 36435000)
